Hematopoietic stem cells
Organism: Homo sapiens
Source: PanglaoDB, cell type

Members (88):
ABCB1, ABCG2, ACE, ADGRG1, ALDH1A1, ANGPT1, ANPEP, APC, ARID3A, BAALC, BMI1, CD33, CD34, CD44, CD48, CD59, CDCP1, CDH2, CTNNAL1, CXCR4, DNMT3B, EGR1, EGR3, ELF1, ERG, ESAM, FGD5, FLT3, G0S2, GATA2, GATA3, GFI1, GFI1B, GJB1, GNL3, GPR171, HHEX, HLF, HLX, HMGB3, HOXB5, IL3RA, ITGA2B, ITGA4, ITGA6, KIT, KITLG, LYL1, MAFF, MECOM
MEIS1, MGST1, MPL, MYADM, MYCN, MYCT1, NCOR2, NEO1, NFE2, NKX2-3, NKX3-1, NOTCH1, NOTCH2, PBX2, PITX2, PLXDC2, PRNP, PROCR, PROM1, PTPRC, PTPRE, PTPRS, RGS18, ROBO4, RUNX1, SLAMF1, SPN, TAF7, TAL1, TEK, TET2, TGFB2, THSD1, THY1, TLR2, TRPC6, TXNIP, VWF